Curated chemical-gene interactions, Comparative Toxicogenomics Database
Organism: Homo sapiens

The compound results in decreased activity of protein:
- CYP2C8, CYP2E1, CYP3A4 (PMID 24882083)

Compound: satraplatin (MeSH C081294)
